References for The (Enterobacterial phage T4) Portal Protein 8 (PPP8) Family (TC 1.W.8)

Fokine, A., P.R. Chipman, P.G. Leiman, V.V. Mesyanzhinov, V.B. Rao, and M.G. Rossmann. (2004). Molecular architecture of the prolate head of bacteriophage T4. Proc. Natl. Acad. Sci. USA 101: 6003-6008.
Michaud, G., A. Zachary, V.B. Rao, and L.W. Black. (1989). Membrane-associated assembly of a phage T4 DNA entrance vertex structure studied with expression vectors. J. Mol. Biol. 209: 667-681.
Padilla-Sanchez, V., S. Gao, H.R. Kim, D. Kihara, L. Sun, M.G. Rossmann, and V.B. Rao. (2014). Structure-function analysis of the DNA translocating portal of the bacteriophage T4 packaging machine. J. Mol. Biol. 426: 1019-1038.
Quinten, T.A. and A. Kuhn. (2012). Membrane interaction of the portal protein gp20 of bacteriophage T4. J. Virol. 86: 11107-11114.